Dextran Sulfate
Drosophila melanogaster, Comparative Toxicogenomics Database, MeSH D016264

Effects on cell and tissue processes:
- Dextran Sulfate results in increased apoptotic process, in Intestines, Epithelial Cells (PMID 35217026)
- safranal inhibits the reaction [Dextran Sulfate results in increased apoptotic process], in Intestines, Epithelial Cells (PMID 35217026)
- Dextran Sulfate results in increased cell population proliferation, in Intestines, Stem Cells (PMID 35217026)
- [Dextran Sulfate results in increased cell population proliferation] which results in increased phosphorylation of MAPK1 protein, in Intestines, Stem Cells (PMID 35217026)
- [Dextran Sulfate results in increased cell population proliferation] which results in increased phosphorylation of MAPK3 protein, in Intestines, Stem Cells (PMID 35217026)
- [Dextran Sulfate results in increased cell population proliferation] which results in increased phosphorylation of MAPK8 protein, in Intestines, Stem Cells (PMID 35217026)
- safranal inhibits the reaction [Dextran Sulfate results in increased cell population proliferation], in Intestines, Stem Cells (PMID 35217026)
- [safranal inhibits the reaction [Dextran Sulfate results in increased cell population proliferation]] which results in decreased phosphorylation of MAPK1 protein, in Intestines, Stem Cells (PMID 35217026)
- [safranal inhibits the reaction [Dextran Sulfate results in increased cell population proliferation]] which results in decreased phosphorylation of MAPK3 protein, in Intestines, Stem Cells (PMID 35217026)
- [safranal inhibits the reaction [Dextran Sulfate results in increased cell population proliferation]] which results in decreased phosphorylation of MAPK8 protein, in Intestines, Stem Cells (PMID 35217026)
- Dextran Sulfate affects reactive oxygen species metabolic process, in Intestines (PMID 35217026)
- [Dextran Sulfate affects reactive oxygen species metabolic process] which results in increased abundance of Reactive Oxygen Species, in Intestines (PMID 35217026)
- Dextran Sulfate results in increased stem cell differentiation, in Intestines, Stem Cells (PMID 35217026)
- safranal inhibits the reaction [Dextran Sulfate results in increased stem cell differentiation], in Intestines, Stem Cells (PMID 35217026)
